Mitochondrial electron transport chain (mtETC) mediated ROS production and alternative pathway under abiotic stress
Abiotic Stress and Reactive Oxygen Species: Generation, Signaling, and Defense Mechanisms. Swati Sachdev, et al. Antioxidants (Basel). 2021 Feb;10(2):277. PMC7916865, F5

Mitochondrial electron transport chain (mtETC) mediated ROS production and alternative pathway under abiotic stress. The process, such as photorespiration and Krebs cycle, results in the generation of NADH and/or succinate which enters mtETC at complex I or complex II, respectively. At complex I, NADH converts into NAD+ and H+ with the generation of an electron. At complex II, succinate is changed to fumarate with the electron generation. An electron from both complex I and II get transferred to UQ from where they move to complex III and then to complex IV via Cyt c. The electron at complex I and III reduces O2 to generate ROS (O2•– and H2O2), whereas, at complex IV, O2 oxidized to H2O. H+ generates at complex I, III, and IV pumped to IMS and then moves to complex V or ATP synthase to form ATP from ADP. The mtETC also comprises an alternative pathway consisting of two each NDex and NDin with AOX and UCP which limit ROS generation. NDex and NDin function in stress conditions and transfer electrons to UQ. The AOX present between UQ and complex III accepts an electron from UQ and reduces O2 to H2O, thus terminating the electron transport to complex III. OMM: Outer mitochondrial membrane; IMS: Inter-mitochondrial space; IMM: Inner mitochondrial membrane; e−: electron; UQ: Ubiquinone; I–V: Complex I–V; Cyt c: Cytochrome c; NDex and NDin: NAD(P)H dehydrogenase on the exterior and interior side of IMM, respectively; AOX: Alternative oxidase; UCP: Uncoupling protein.

Automatic matches of the figure's words to Homo sapiens gene names (unchecked): SOD1, SOD2, SOD3, UCP1, ACOX1, WDTC1, SLC25A16
